TUBA8: pathway-derived functional interactions
Reactome functional interaction network. Organism: Homo sapiens.

TUBA8 is functionally linked, without direction, to [same complex, shared input] TBCB, TBCC, TBCD, TBCE, TUBB1, TUBB2A, TUBB2B, TUBB3, TUBB4A, TUBB4B, TUBB6.
TUBA8 is functionally linked, without direction, to [same complex] CCT2, CCT3, CCT4, CCT5, CCT6A, CCT7, CCT8, TCP1.